2-Methylbutanoyl-CoA + 5 Methylmalonyl-CoA + 7 Malonyl-CoA + 9 NADPH + 9 H+ <=> 6,8a-Seco-6,8a-deoxy-5-oxoavermectin ''2a'' aglycone + 12 CO2 + 13 CoA + 5 H2O + 9 NADP+
KEGG reaction R06480

## Equation
2-Methylbutanoyl-CoA + 5 Methylmalonyl-CoA + 7 Malonyl-CoA + 9 NADPH + 9 H+ <=> 6,8a-Seco-6,8a-deoxy-5-oxoavermectin ''2a'' aglycone + 12 CO2 + 13 CoA + 5 H2O + 9 NADP+

## Compounds
H2O (C00001, H2O)
NADPH (C00005, C21H30N7O17P3)
NADP+ (C00006, C21H29N7O17P3)
CoA (C00010, C21H36N7O16P3S)
CO2 (C00011, CO2)
H+ (C00080, H)
Malonyl-CoA (C00083, C24H38N7O19P3S)
2-Methylbutanoyl-CoA (C01033, C26H44N7O17P3S)
Methylmalonyl-CoA (C02557, C25H40N7O19P3S)
6,8a-Seco-6,8a-deoxy-5-oxoavermectin ''2a'' aglycone (C11969, C34H50O8)

## Substrate-product pairs
NADPH / NADP+ (RC00001)
CoA / Malonyl-CoA (RC00004)
CoA / 2-Methylbutanoyl-CoA (RC00004)
CoA / Methylmalonyl-CoA (RC00004)
2-Methylbutanoyl-CoA / 6,8a-Seco-6,8a-deoxy-5-oxoavermectin ''2a'' aglycone (RC02913)
Methylmalonyl-CoA / 6,8a-Seco-6,8a-deoxy-5-oxoavermectin ''2a'' aglycone (RC02914)
Methylmalonyl-CoA / 6,8a-Seco-6,8a-deoxy-5-oxoavermectin ''2a'' aglycone (RC02915)
Methylmalonyl-CoA / 6,8a-Seco-6,8a-deoxy-5-oxoavermectin ''2a'' aglycone (RC02920)
Methylmalonyl-CoA / 6,8a-Seco-6,8a-deoxy-5-oxoavermectin ''2a'' aglycone (RC02921)
Methylmalonyl-CoA / 6,8a-Seco-6,8a-deoxy-5-oxoavermectin ''2a'' aglycone (RC02922)
Malonyl-CoA / 6,8a-Seco-6,8a-deoxy-5-oxoavermectin ''2a'' aglycone (RC02923)
Malonyl-CoA / 6,8a-Seco-6,8a-deoxy-5-oxoavermectin ''2a'' aglycone (RC02924)
Malonyl-CoA / 6,8a-Seco-6,8a-deoxy-5-oxoavermectin ''2a'' aglycone (RC02925)
Malonyl-CoA / 6,8a-Seco-6,8a-deoxy-5-oxoavermectin ''2a'' aglycone (RC02926)
Malonyl-CoA / 6,8a-Seco-6,8a-deoxy-5-oxoavermectin ''2a'' aglycone (RC02927)
Malonyl-CoA / 6,8a-Seco-6,8a-deoxy-5-oxoavermectin ''2a'' aglycone (RC02928)
Malonyl-CoA / 6,8a-Seco-6,8a-deoxy-5-oxoavermectin ''2a'' aglycone (RC02929)

## Pathways
Biosynthesis of 12-, 14- and 16-membered macrolides (map00522)

## Orthologs
avermectin polyketide synthase AveA1 (aveA1, K14371)
avermectin polyketide synthase AveA2 (aveA2, K24567)
avermectin polyketide synthase AveA3 (aveA3, K24568)
avermectin polyketide synthase AveA4 (aveA4, K24569)

## Comment
type I polyketide synthase, AveA1-4
